DUS3L (Homo sapiens): relations recorded in Comparative Toxicogenomics Database
Gene-to-gene relations here were derived automatically, often by joining two papers through a shared chemical. They need not mean that one gene acts on the other.

DUS3L has its state changed by OGA.
DUS3L is affected by 2-methylcholine [PMID 21179406]; 2-palmitoylglycerol [PMID 37199045]; FR900359 [PMID 37730182]; N(alpha)-methyl-L-tryptophan [PMID 31054353]; bisphenol A [PMID 25047013, 30816183, 32528016, 34947998]; caffeine [PMID 35688186]; clothianidin [PMID 31626844]; coumarin [PMID 35688186]; cyclosporin A [PMID 20106945, 25562108, 27989131]; enzyme inhibitor [PMID 23301498]; perfluorononanoic acid [PMID 32588087]; progesterone [PMID 18037150]; ribonucleotide; sodium arsenite [PMID 34032870]; trichostatin A [PMID 28542535]; valproic acid [PMID 25979313, 29154799].